Tyk2 (tyrosine kinase 2)
Homo sapiens, Phospho.ELM

Substrates and sites (4):
- IL10RA (interleukin 10 receptor subunit alpha): Y446; Y496
- TYK2 (tyrosine kinase 2): Y1055; Y1054
- RACK1 (receptor for activated C kinase 1): Y194
- IFNAR1 (interferon alpha and beta receptor subunit 1): Y481; Y466
